Pathway: menaquinone biosynthesis
Organism: Anoxybacillus flavithermus (strain DSM 21510 / WK1)

Class: Quinol/quinone metabolism

Sub-pathway: menaquinol from 1,4-dihydroxy-2-naphthoate
Step 2 of 2: Demethylmenaquinone methyltransferase, gene menG (Aflv_1094), UniProt B7GHP8, EC 2.1.1.163
  a 2-demethylmenaquinol + S-adenosyl-L-methionine = a menaquinol + S-adenosyl-L-homocysteine + H(+) [RHEA:42640]
  Evidence for the pathway: by sequence model
